3 reactions in ModelSEED biochemistry, ordered through shared intermediates.

1. H2O + phosphoserine => Phosphate + L-Serine
  O-phospho-L-serine phosphohydrolase, rxn00420; EC 3.1.3.3; dG'0 -2.5 +/- 0.5 kcal/mol (openTECR)
2. NAD + 3-Phosphoglycerate <=> NADH + H+ + 3-Phosphonooxypyruvate
  3-Phospho-D-glycerate:NAD+ 2-oxidoreductase, rxn01101; EC 1.1.1.95; dG'0 7.7 +/- 1.3 kcal/mol (openTECR)
3. 2-Oxoglutarate + phosphoserine <=> L-Glutamate + 3-Phosphonooxypyruvate
  3-Phosphoserine:2-oxoglutarate aminotransferase, rxn02914; EC 2.6.1.52; dG'0 2.8 +/- 0.5 kcal/mol (openTECR)

The MetaCyc pathway above is L-serine biosynthesis I.
Classes: L-serine Biosynthesis; Sulfur Compound Metabolism; Proteinogenic Amino Acid Biosynthesis; Inorganic Nutrient Metabolism; Amino Acid Biosynthesis; Degradation/Utilization/Assimilation
Contained in: superpathway of L-serine and glycine biosynthesis I; superpathway of sulfate assimilation and cysteine biosynthesis